# raffinose family oligosaccharides degradation locus of Bacteroides thetaiotaomicron VPI-5482 (PUL0690)

Experimentally studied polysaccharide utilization locus (dbCAN-PUL).
Substrate: raffinose family oligosaccharides
Direction: degradation
Organism: Bacteroides thetaiotaomicron VPI-5482
Genome: NC_004663.1, 2349872-2365002
Loci: BT_RS09495-BT_RS09530 (BT1871-BT1878)
Evidence: electrophoretic mobility shift assay, qRT-PCR, gene deletion mutant and growth assay
PMID: 34251866+37598339+39330254
CAZyme families: GH3,GH43_17,GH92,GH97

Genes in order:

BT_RS09495, 1-1989 (-): CAZyme, GH97
BT_RS09500, 2022-4301 (-): CAZyme, GH3
BT_RS09505, 4495-5478 (-): CAZyme, GH43_17
BT_RS09510, 5537-7495 (-): RagB/SusD family nutrient uptake outer membrane protein
BT_RS09515, 7507-10866 (-): transporter, TC 1.B.14.6.1
BT_RS09520, 11138-12151 (-): signal transduction protein, FecR
BT_RS09525, 12222-12812 (-): transcription factor, GerE,DBD-SUPERFAMILY + 0039939
BT_RS09530, 12939-15131 (-): CAZyme, GH92